Organism: Escherichia coli K-12 MG1655
General function: plasma membrane

## Gene Ontology
Function: plasma membrane

Protein: Uncharacterized lipoprotein GfcD (gfcD, b0984, UniProt P75882)